# yoeB

Organism: Bacillus subtilis 168
Source: DBTBS 4.1

Genes
Genes Synonyms Direction Genome position Function COG ID
yoeB iseA + 2001846..2002391

 

Operon evidence: Genome analysis
Reference: Bisicchia P, et al. (2007)

Promoters

Binding factor Regulation Location Absolute position Binding seq.(cis-element) Experimental evidence
YycF Negative -38:+3 2002565..2002605 TATTGTAATCTATCCGTAATTATTGTAACATTTGTAACATA Bisicchia P, et al. (2007): AR RG GS HM
SigA Promoter -50:+10 2002553..2002612 TTTATGCAAAAGTATTGTAATCTATCCGTAATTATTGTAACATTTGTAACATAAGAGAAA Bisicchia P, et al. (2007): PE

Terminator

Terminator sequence Absolute position Position from stop codon Free energy [kcal/mol] Downstream of
ACGCAGTTATATAAGAAAAACGCCCGGTATAAGCGGGCGTTTTTTATTTGGTTT
                    >>>>>>       <<<<<<
2003189..2003207
798..816
-12.1
yoeB
